Text mining of the figure suggests these Homo sapiens genes: MLKL, RIPK1, RIPK3, TRADD

Caption: Molecular mechanism of apoptosis and necroptosis. Death receptor mediates both extrinsic apoptosis as well as necroptosis; RIPK1 plays a key role in apoptosis and necroptosis. Activation of caspase-8 drives the pathway towards apoptosis while its inhibition leading to necroptosis. During necroptosis, RIPK1 and RIPK3 interact with each other resulting in the formation of functional heterodimer complex; this complex promotes oligomerization of MLKL by phosphorylating it. Oligomeric form of MLKL translocates towards the plasma membrane from cytosol resulting in the formation of the pore, causing an inflammatory response. In spite of pore formation, MLKL also mediates its effect after interacting with ion channels
Paper: Necroptosis: a regulated inflammatory mode of cell death. Yogesh K. Dhuriya, et al. J Neuroinflammation. 2018;15:199. PMC6035417, F1
Pathway figure: Molecular mechanism of apoptosis and necroptosis
